Rpl19: innate immunity interactions
Curated in InnateDB. Organism: Mus musculus.

Eed physically associates with Rpl19 (physical association). coimmunoprecipitation, stem cell, embryo, PMID 24457600